EC 3.2.1.224: D-arabinan exo beta-(1,2)-arabinofuranosidase (non-reducing end)

Reaction catalysed:
- Hydrolysis of terminal non-reducing beta-D-arabinofuranoside residues in D-arabinans
Other names: exo-beta-D-arabinofuranosidase
Comments:
- The enzyme, characterized from the bacterium Microbacterium arabinogalactanolyticum, hydrolyzes beta-D-arabinofuranosides from the non-reducing terminal of D-arabinan core structure of lipoarabinomannan and arabinogalactan of mycobacterial cell wall. cf. EC 3.2.1.55, EC 3.2.1.185, EC 3.2.1.225, and EC 3.2.1.226.
Class: Hydrolases (EC 3.-.-.-) > Glycosylases (EC 3.2.-.-) > Glycosidases, i.e. enzymes hydrolyzing O- and S-glycosyl compounds (EC 3.2.1.-)
